Phenylalanine Metabolism in Escherichia coli W
Subsystem of iWFL_1372, a genome-scale metabolic model of Escherichia coli W. It holds 1 reaction and 5 genes.

reaction | equation | compartment | EC | gene rule | PMID
Phenylacetyl-CoA oxygenase/reductase | Hydrogen + O2 + Phenylacetyl-CoA → 1,2-Dihydroxy-1,2-dihydrophenylacetyl-CoA | cytosol | - | yehT and yehR and yehU and yehS and mlrA | -

Genes: yehT, yehR, yehU, yehS, mlrA